EED-EZH-YY1 polycomb complex

Organism: Homo sapiens

Subunits:
Polycomb protein EED (EED, UniProt O75530). Polycomb group (PcG) protein. Component of the PRC2/EED-EZH2 complex, which methylates 'Lys-9' and 'Lys-27' of histone H3, leading to transcriptional repression of the affected target gene. Also recognizes 'Lys-26' trimethylated histone H1 with the effect of inhibiting PRC2 complex methyltransferase activity on nucleosomal histone H3 'Lys-27', whereas H3 'Lys-27' recognition has the opposite effect, enabling the propagation of this repressive mark. The PRC2/EED-EZH2 complex may also serve as a recruiting platform for DNA methyltransferases, thereby linking two epigenetic repression systems. Genes repressed by the PRC2/EED-EZH2 complex include HOXC8, HOXA9, MYT1 and CDKN2A.
Histone-lysine N-methyltransferase EZH2 (EZH2, UniProt Q15910), EC 2.1.1.43. Polycomb group (PcG) protein. Catalytic subunit of the PRC2/EED-EZH2 complex, which methylates 'Lys-9' (H3K9me) and 'Lys-27' (H3K27me) of histone H3, leading to transcriptional repression of the affected target gene. Able to mono-, di- and trimethylate 'Lys-27' of histone H3 to form H3K27me1, H3K27me2 and H3K27me3, respectively. Compared to EZH2-containing complexes, it is more abundant in embryonic stem cells and plays a major role in forming H3K27me3, which is required for embryonic stem cell identity and proper differentiation. The PRC2/EED-EZH2 complex may also serve as a recruiting platform for DNA methyltransferases, thereby linking two epigenetic repression systems. Genes repressed by the PRC2/EED-EZH2 complex include HOXC8, HOXA9, MYT1, CDKN2A and retinoic acid target genes. EZH2 can also methylate non-histone proteins such as the transcription factor GATA4.
Transcriptional repressor protein YY1 (YY1, UniProt P25490). Multifunctional transcription factor that exhibits positive and negative control on a large number of cellular and viral genes by binding to sites overlapping the transcription start site. Binds to the consensus sequence 5'-CCGCCATNTT-3'; some genes have been shown to contain a longer binding motif allowing enhanced binding; the initial CG dinucleotide can be methylated greatly reducing the binding affinity. The effect on transcription regulation is depending upon the context in which it binds and diverse mechanisms of action include direct activation or repression, indirect activation or repression via cofactor recruitment, or activation or repression by disruption of binding sites or conformational DNA changes. Its activity is regulated by transcription factors and cytoplasmic proteins that have been shown to abrogate or completely inhibit YY1-mediated activation or repression. For example, it acts as a repressor in absence of adenovirus E1A protein but as an activator in its presence. Acts synergistically with the SMAD1 and SMAD4 in bone morphogenetic protein (BMP)-mediated cardiac-specific gene expression (PubMed:15329343). Binds to SMAD binding elements (SBEs) (5'-GTCT/AGAC-3') within BMP response element (BMPRE) of cardiac activating regions. May play an important role in development and differentiation. Proposed to recruit the PRC2/EED-EZH2 complex to target genes that are transcriptional repressed. Involved in DNA repair. In vitro, binds to DNA recombination intermediate structures (Holliday junctions).